Kinetic measurements of one enzymatic reaction (part 1 of 3)
Anopheles dirus: glutathione transferase (EC 2.5.1.18), Q9GNE9. Source: Catalytic and structural contributions for glutathione-binding residues in a Delta class glutathione S-transferase (PMID 15182230).
  1-Chloro-2,4-dinitrobenzene + Reduced glutathione => HCl + S-(2,4-Dinitrophenyl)glutathione; rate law Michaelis-Menten; recombinant; pH 6.5, 25 °C; Km(Reduced glutathione) 0.00027 ± 5e-05 M, pKa 6.36 ± 0.11, kcat 35.4 s^-1, kcat/Km(1-Chloro-2,4-dinitrobenzene) 2.46e+05 M^-1 s^-1, Km(1-Chloro-2,4-dinitrobenzene) 0.00014 ± 1e-05 M, kcat/Km(Reduced glutathione) 1.307e+05 M^-1 s^-1
  Reduced glutathione + 1-Chloro-2,4-dinitrobenzene => HCl + S-(2,4-Dinitrophenyl)glutathione
  1-Chloro-2,4-dinitrobenzene + Reduced glutathione => S-(2,4-Dinitrophenyl)glutathione + HCl
Arabidopsis thaliana: glutathione transferase (EC 2.5.1.18), GSTF9 (O80852). Source: Redox-regulated methionine oxidation of Arabidopsis thaliana glutathione transferase Phi9 induces H-site flexibility (PMID 29732642).
  Reduced glutathione + 1-Chloro-2,4-dinitrobenzene => HCl + S-(2,4-Dinitrophenyl)glutathione; rate law Michaelis-Menten; recombinant; concentration(1-Chloro-2,4-dinitrobenzene) 0.0038 M, concentration(unknown compound) 2e-07 M, kcat/Km(Reduced glutathione) 6500 M^-1 s^-1, kcat 0.85 ± 0.02 s^-1, concentration(Reduced glutathione) 0 to 0.00075 M, Km(Reduced glutathione) 0.000131 ± 9e-06 M
  Reduced glutathione + 1-Chloro-2,4-dinitrobenzene => HCl + S-(2,4-Dinitrophenyl)glutathione; rate law Michaelis-Menten; recombinant; kcat/Km(Reduced glutathione) 7000 M^-1 s^-1, concentration(Reduced glutathione) 0 to 0.00075 M, concentration(1-Chloro-2,4-dinitrobenzene) 0.0038 M, Km(Reduced glutathione) 7.1e-05 ± 7e-06 M, kcat 0.5 ± 0.01 s^-1, concentration(unknown compound) 2e-07 M
  1-Chloro-2,4-dinitrobenzene + Reduced glutathione => S-(2,4-Dinitrophenyl)glutathione + HCl; rate law Michaelis-Menten; recombinant; Km(1-Chloro-2,4-dinitrobenzene) 0.0013 ± 0.0001 M, concentration(1-Chloro-2,4-dinitrobenzene) 0 to 0.0045 M, kcat/Km(1-Chloro-2,4-dinitrobenzene) 750 M^-1 s^-1, concentration(unknown compound) 2e-07 M, kcat 0.98 ± 0.02 s^-1, concentration(Reduced glutathione) 0.0005 M
  1-Chloro-2,4-dinitrobenzene + Reduced glutathione => S-(2,4-Dinitrophenyl)glutathione + HCl; rate law Michaelis-Menten; recombinant; concentration(1-Chloro-2,4-dinitrobenzene) 0 to 0.0045 M, Km(1-Chloro-2,4-dinitrobenzene) 0.0018 ± 0.0002 M, kcat/Km(1-Chloro-2,4-dinitrobenzene) 400 M^-1 s^-1, concentration(unknown compound) 2e-07 M, concentration(Reduced glutathione) 0.0005 M, kcat 0.72 ± 0.04 s^-1
  Reduced glutathione + 1-Chloro-2,4-dinitrobenzene => S-(2,4-Dinitrophenyl)glutathione + HCl; inhibited by Glutathione sulfonate; rate law Inhibition; recombinant; concentration(unknown compound) 4e-07 M, concentration(Reduced glutathione) 0.0005 M, concentration(1-Chloro-2,4-dinitrobenzene) 0.0038 M, concentration(Glutathione sulfonate) 0 to 0.0003 M, Ki(Glutathione sulfonate) 3.4e-05 M
Arabidopsis thaliana: glutathione transferase (EC 2.5.1.18), GSTU20 (Q8L7C9). Source: Glutathione S-transferase interacting with far-red insensitive 219 is involved in phytochrome A-mediated signaling in Arabidopsis (PMID 17220357).
  1-Chloro-2,4-dinitrobenzene + Reduced glutathione => HCl + S-(2,4-Dinitrophenyl)glutathione; rate law Michaelis-Menten; recombinant; pH 6.5; concentration(1-Chloro-2,4-dinitrobenzene) 0.001 M, concentration(Reduced glutathione) 0 to 0.001 M, Km(Reduced glutathione) 0.000467 M
  Reduced glutathione + 1-Chloro-2,4-dinitrobenzene => HCl + S-(2,4-Dinitrophenyl)glutathione; rate law Michaelis-Menten; recombinant; pH 6.5; concentration(1-Chloro-2,4-dinitrobenzene) 0 to 0.001 M, Km(1-Chloro-2,4-dinitrobenzene) 0.001794 M, concentration(Reduced glutathione) 0.001 M
Arabidopsis thaliana: glutathione transferase (EC 2.5.1.18), GSTU20 (Q8L7C9). Source: Structural basis of jasmonate- amido synthetase FIN219 in complex with glutathione S-transferase FIP1 during the JA signal regulation (PMID 28223489).
  Reduced glutathione + 1-Chloro-2,4-dinitrobenzene => S-(2,4-Dinitrophenyl)glutathione + HCl; rate law Michaelis-Menten; recombinant; 25 °C; concentration(1-Chloro-2,4-dinitrobenzene) 0.0001 to 0.003 M, Km(1-Chloro-2,4-dinitrobenzene) 0.00113 ± 0.000203 M, concentration(Reduced glutathione) 0.001 M, Vmax 1.762e-06 ± 1.606e-07 mol s^-1 g^-1
  1-Chloro-2,4-dinitrobenzene + Reduced glutathione => S-(2,4-Dinitrophenyl)glutathione + HCl; rate law Michaelis-Menten; recombinant; 25 °C; Vmax 1.792e-06 ± 1.777e-07 mol s^-1 g^-1, Km(Reduced glutathione) 0.00092 ± 0.000194 M, concentration(Reduced glutathione) 0.0001 to 0.002 M
Arabidopsis thaliana: glutathione transferase (EC 2.5.1.18), JAR1 (Q9SKE2). Source: Structural basis of jasmonate- amido synthetase FIN219 in complex with glutathione S-transferase FIP1 during the JA signal regulation (PMID 28223489).
  Reduced glutathione + 1-Chloro-2,4-dinitrobenzene => HCl + S-(2,4-Dinitrophenyl)glutathione; rate law Michaelis-Menten; recombinant; 25 °C; concentration(Reduced glutathione) 0.0001 to 0.002 M, Km(Reduced glutathione) 0.000969 ± 0.000223 M, Vmax 3.867e-08 ± 4.267e-09 mol s^-1 g^-1
  1-Chloro-2,4-dinitrobenzene + Reduced glutathione => HCl + S-(2,4-Dinitrophenyl)glutathione; rate law Michaelis-Menten; recombinant; 25 °C; concentration(1-Chloro-2,4-dinitrobenzene) 0.0001 to 0.003 M, Vmax 6.283e-08 ± 2.028e-08 mol s^-1 g^-1, Km(1-Chloro-2,4-dinitrobenzene) 0.003391 ± 0.001539 M, concentration(Reduced glutathione) 0.001 M
Arabidopsis thaliana: glutathione transferase (EC 2.5.1.18), JAR1 (Q9SKE2), GSTU20 (Q8L7C9). Source: Structural basis of jasmonate- amido synthetase FIN219 in complex with glutathione S-transferase FIP1 during the JA signal regulation (PMID 28223489).
  Reduced glutathione + 1-Chloro-2,4-dinitrobenzene => HCl + S-(2,4-Dinitrophenyl)glutathione; rate law Michaelis-Menten; recombinant; 25 °C; concentration(Reduced glutathione) 0.0001 to 0.002 M, Km(Reduced glutathione) 0.000921 ± 0.000162 M, Vmax 2.732e-06 ± 2.265e-07 mol s^-1 g^-1
  Reduced glutathione + 1-Chloro-2,4-dinitrobenzene => HCl + S-(2,4-Dinitrophenyl)glutathione; rate law Michaelis-Menten; recombinant; 25 °C; concentration(1-Chloro-2,4-dinitrobenzene) 0.0001 to 0.003 M, concentration(Reduced glutathione) 0.001 M, Vmax 3.39e-06 ± 5.008e-07 mol s^-1 g^-1, Km(1-Chloro-2,4-dinitrobenzene) 0.001638 ± 0.00042 M
Caenorhabditis elegans: glutathione transferase (EC 2.5.1.18), gsto-1 (P34345). Source: Oxidative stress in Caenorhabditis elegans: protective effects of the Omega class glutathione transferase (GSTO-1) (PMID 17901115).
  1-Chloro-2,4-dinitrobenzene + Reduced glutathione => S-(2,4-Dinitrophenyl)glutathione + HCl; tissue intestine; recombinant; pH 6.5, 30 °C; concentration(1-Chloro-2,4-dinitrobenzene) 0 to 0.001 M, Km(1-Chloro-2,4-dinitrobenzene) 5.152e-05 ± 6.92e-06 M, Vmax 1.767e-06 ± 1.667e-07 mol s^-1 g^-1, concentration(Reduced glutathione) 0.001 M
Drosophila melanogaster: glutathione transferase (EC 2.5.1.18).
  Reduced glutathione + 1-Chloro-2,4-dinitrobenzene => HCl + S-(2,4-Dinitrophenyl)glutathione; rate law Michaelis-Menten; recombinant; pH 6.5, 25 °C; kcat 33.5 s^-1, kcat/Km(1-Chloro-2,4-dinitrobenzene) 7.4e+04 M^-1 s^-1, Vmax 0.001403 ± 8.667e-06 mol s^-1 g^-1, Km(1-Chloro-2,4-dinitrobenzene) 0.00045 ± 3e-05 M
  Reduced glutathione + 1-Chloro-2,4-dinitrobenzene => S-(2,4-Dinitrophenyl)glutathione + HCl; rate law Michaelis-Menten; recombinant; pH 6.5, 25 °C; kcat/Km(Reduced glutathione) 1.5e+05 M^-1 s^-1, kcat 33.5 s^-1, Vmax 0.001403 ± 8.667e-06 mol s^-1 g^-1, Km(Reduced glutathione) 0.00023 ± 2e-05 M
  Reduced glutathione + 1-Chloro-2,4-dinitrobenzene => S-(2,4-Dinitrophenyl)glutathione + HCl; rate law Michaelis-Menten; recombinant; pH 6.5, 25 °C; kcat/Km(1-Chloro-2,4-dinitrobenzene) 270 M^-1 s^-1, Vmax 8.833e-06 ± 1.667e-07 mol s^-1 g^-1, kcat 0.22 s^-1, Km(1-Chloro-2,4-dinitrobenzene) 0.00081 ± 0.00011 M
  Reduced glutathione + 1-Chloro-2,4-dinitrobenzene => S-(2,4-Dinitrophenyl)glutathione + HCl; rate law Michaelis-Menten; recombinant; pH 6.5, 25 °C; Vmax 8.833e-06 ± 1.667e-07 mol s^-1 g^-1, kcat 0.22 s^-1, kcat/Km(Reduced glutathione) 120 M^-1 s^-1, Km(Reduced glutathione) 0.00184 ± 0.000124 M
  Reduced glutathione + 1-Chloro-2,4-dinitrobenzene => S-(2,4-Dinitrophenyl)glutathione + HCl; rate law Michaelis-Menten; recombinant; pH 6.5, 25 °C; Vmax 0.000165 ± 2.833e-06 mol s^-1 g^-1, Km(1-Chloro-2,4-dinitrobenzene) 0.00298 ± 4e-05 M, kcat/Km(1-Chloro-2,4-dinitrobenzene) 1370 M^-1 s^-1, kcat 4.08 s^-1
  1-Chloro-2,4-dinitrobenzene + Reduced glutathione => S-(2,4-Dinitrophenyl)glutathione + HCl; rate law Michaelis-Menten; recombinant; pH 6.5, 25 °C; kcat/Km(Reduced glutathione) 2850 M^-1 s^-1, Km(Reduced glutathione) 0.00143 ± 0.000172 M, Vmax 0.000165 ± 2.833e-06 mol s^-1 g^-1, kcat 4.08 s^-1
  1-Chloro-2,4-dinitrobenzene + Reduced glutathione => HCl + S-(2,4-Dinitrophenyl)glutathione; rate law Michaelis-Menten; recombinant; pH 6.5, 25 °C; kcat/Km(1-Chloro-2,4-dinitrobenzene) 10 M^-1 s^-1, kcat 0.03 s^-1, Km(1-Chloro-2,4-dinitrobenzene) 0.00379 ± 0.000173 M, Vmax 1.167e-06 ± 1.667e-07 mol s^-1 g^-1
  Reduced glutathione + 1-Chloro-2,4-dinitrobenzene => HCl + S-(2,4-Dinitrophenyl)glutathione; rate law Michaelis-Menten; recombinant; pH 6.5, 25 °C; kcat 0.03 s^-1, Vmax 1.167e-06 ± 1.667e-07 mol s^-1 g^-1, Km(Reduced glutathione) 0.00123 ± 4.3e-05 M, kcat/Km(Reduced glutathione) 20 M^-1 s^-1
  Reduced glutathione + 1-Chloro-2,4-dinitrobenzene => S-(2,4-Dinitrophenyl)glutathione + HCl; rate law Michaelis-Menten; recombinant; pH 6.5, 25 °C; Vmax 0.0001867 ± 3.667e-06 mol s^-1 g^-1, kcat/Km(1-Chloro-2,4-dinitrobenzene) 7000 M^-1 s^-1, kcat 4.49 s^-1, Km(1-Chloro-2,4-dinitrobenzene) 0.00064 ± 1.8e-05 M
  Reduced glutathione + 1-Chloro-2,4-dinitrobenzene => HCl + S-(2,4-Dinitrophenyl)glutathione; rate law Michaelis-Menten; recombinant; pH 6.5, 25 °C; kcat/Km(Reduced glutathione) 4080 M^-1 s^-1, kcat 4.49 s^-1, Km(Reduced glutathione) 0.0011 ± 1.4e-05 M, Vmax 0.0001867 ± 3.667e-06 mol s^-1 g^-1
  Reduced glutathione + 1-Chloro-2,4-dinitrobenzene => S-(2,4-Dinitrophenyl)glutathione + HCl; rate law Michaelis-Menten; recombinant; pH 6.5, 25 °C; Km(1-Chloro-2,4-dinitrobenzene) 0.00036 ± 3.7e-05 M, kcat/Km(1-Chloro-2,4-dinitrobenzene) 1e+04 M^-1 s^-1, Vmax 0.0001423 ± 6e-06 mol s^-1 g^-1, kcat 3.63 s^-1
  Reduced glutathione + 1-Chloro-2,4-dinitrobenzene => S-(2,4-Dinitrophenyl)glutathione + HCl; rate law Michaelis-Menten; recombinant; pH 6.5, 25 °C; kcat 3.63 s^-1, Km(Reduced glutathione) 0.0003 ± 1e-05 M, kcat/Km(Reduced glutathione) 1.2e+04 M^-1 s^-1, Vmax 0.0001423 ± 6e-06 mol s^-1 g^-1
  Reduced glutathione + 1-Chloro-2,4-dinitrobenzene => HCl + S-(2,4-Dinitrophenyl)glutathione; rate law Michaelis-Menten; recombinant; pH 6.5, 25 °C; kcat/Km(1-Chloro-2,4-dinitrobenzene) 2340 M^-1 s^-1, Vmax 0.000265 ± 5.5e-06 mol s^-1 g^-1, kcat 6.5 s^-1, Km(1-Chloro-2,4-dinitrobenzene) 0.00278 ± 0.0003 M
  Reduced glutathione + 1-Chloro-2,4-dinitrobenzene => HCl + S-(2,4-Dinitrophenyl)glutathione; rate law Michaelis-Menten; recombinant; pH 6.5, 25 °C; Km(Reduced glutathione) 0.00544 ± 5.4e-05 M, kcat/Km(Reduced glutathione) 1200 M^-1 s^-1, Vmax 0.000265 ± 5.5e-06 mol s^-1 g^-1, kcat 6.5 s^-1
  Reduced glutathione + 1-Chloro-2,4-dinitrobenzene => S-(2,4-Dinitrophenyl)glutathione + HCl; rate law Michaelis-Menten; recombinant; pH 6.5, 25 °C; Km(1-Chloro-2,4-dinitrobenzene) 0.00128 ± 0.00062 M, kcat 360 s^-1, Vmax 0.01413 ± 9.5e-06 mol s^-1 g^-1, kcat/Km(1-Chloro-2,4-dinitrobenzene) 2.81e+05 M^-1 s^-1
  1-Chloro-2,4-dinitrobenzene + Reduced glutathione => S-(2,4-Dinitrophenyl)glutathione + HCl; rate law Michaelis-Menten; recombinant; pH 6.5, 25 °C; Km(Reduced glutathione) 0.00099 ± 6e-06 M, kcat 360 s^-1, Vmax 0.01413 ± 9.5e-06 mol s^-1 g^-1, kcat/Km(Reduced glutathione) 3.6e+05 M^-1 s^-1
  1-Chloro-2,4-dinitrobenzene + Reduced glutathione => HCl + S-(2,4-Dinitrophenyl)glutathione; rate law Michaelis-Menten; recombinant; pH 6.5, 25 °C; kcat 111 s^-1, Km(1-Chloro-2,4-dinitrobenzene) 0.00252 ± 0.000231 M, Vmax 0.003983 ± 0.0001567 mol s^-1 g^-1, kcat/Km(1-Chloro-2,4-dinitrobenzene) 4.41e+04 M^-1 s^-1
  Reduced glutathione + 1-Chloro-2,4-dinitrobenzene => S-(2,4-Dinitrophenyl)glutathione + HCl; rate law Michaelis-Menten; recombinant; pH 6.5, 25 °C; Km(Reduced glutathione) 0.00099 ± 0.00033 M, Vmax 0.003983 ± 0.0001567 mol s^-1 g^-1, kcat/Km(Reduced glutathione) 1.1e+05 M^-1 s^-1, kcat 111 s^-1
  1-Chloro-2,4-dinitrobenzene + Reduced glutathione => HCl + S-(2,4-Dinitrophenyl)glutathione; rate law Michaelis-Menten; recombinant; pH 6.5, 25 °C; kcat/Km(1-Chloro-2,4-dinitrobenzene) 1.76e+04 M^-1 s^-1, Km(1-Chloro-2,4-dinitrobenzene) 0.00151 ± 3.6e-05 M, kcat 26.6 s^-1, Vmax 0.001065 ± 3.417e-05 mol s^-1 g^-1
  Reduced glutathione + 1-Chloro-2,4-dinitrobenzene => HCl + S-(2,4-Dinitrophenyl)glutathione; rate law Michaelis-Menten; recombinant; pH 6.5, 25 °C; Km(Reduced glutathione) 0.00046 ± 2e-05 M, kcat 26.6 s^-1, Vmax 0.001065 ± 3.417e-05 mol s^-1 g^-1, kcat/Km(Reduced glutathione) 5.7e+04 M^-1 s^-1
  Reduced glutathione + 1-Chloro-2,4-dinitrobenzene => S-(2,4-Dinitrophenyl)glutathione + HCl; rate law Michaelis-Menten; recombinant; pH 6.5, 25 °C; Km(1-Chloro-2,4-dinitrobenzene) 0.00029 ± 9e-06 M, kcat 83.7 s^-1, Vmax 0.0033 ± 0.0001507 mol s^-1 g^-1, kcat/Km(1-Chloro-2,4-dinitrobenzene) 2.8e+05 M^-1 s^-1
  1-Chloro-2,4-dinitrobenzene + Reduced glutathione => S-(2,4-Dinitrophenyl)glutathione + HCl; rate law Michaelis-Menten; recombinant; pH 6.5, 25 °C; Km(Reduced glutathione) 0.0407 ± 0.00181 M, kcat 83.7 s^-1, Vmax 0.0033 ± 0.0001507 mol s^-1 g^-1, kcat/Km(Reduced glutathione) 2060 M^-1 s^-1
  Reduced glutathione + 1-Chloro-2,4-dinitrobenzene => HCl + S-(2,4-Dinitrophenyl)glutathione; rate law Michaelis-Menten; recombinant; pH 6.5, 25 °C; Vmax 0.003467 ± 0.0001535 mol s^-1 g^-1, kcat 86.8 s^-1, kcat/Km(1-Chloro-2,4-dinitrobenzene) 6.6e+05 M^-1 s^-1, Km(1-Chloro-2,4-dinitrobenzene) 0.00013 ± 2.1e-05 M
  Reduced glutathione + 1-Chloro-2,4-dinitrobenzene => S-(2,4-Dinitrophenyl)glutathione + HCl; rate law Michaelis-Menten; recombinant; pH 6.5, 25 °C; Km(Reduced glutathione) 0.00171 ± 0.00022 M, kcat/Km(Reduced glutathione) 5.08e+04 M^-1 s^-1, Vmax 0.003467 ± 0.0001535 mol s^-1 g^-1, kcat 86.8 s^-1
  1-Chloro-2,4-dinitrobenzene + Reduced glutathione => S-(2,4-Dinitrophenyl)glutathione + HCl; rate law Michaelis-Menten; recombinant; pH 6.5, 25 °C; kcat 34.7 s^-1, Km(1-Chloro-2,4-dinitrobenzene) 0.0002 ± 1e-06 M, kcat/Km(1-Chloro-2,4-dinitrobenzene) 1.7e+05 M^-1 s^-1, Vmax 0.001363 ± 1.183e-05 mol s^-1 g^-1
  1-Chloro-2,4-dinitrobenzene + Reduced glutathione => HCl + S-(2,4-Dinitrophenyl)glutathione; rate law Michaelis-Menten; recombinant; pH 6.5, 25 °C; Km(Reduced glutathione) 0.00078 ± 1e-05 M, Vmax 0.001363 ± 1.183e-05 mol s^-1 g^-1, kcat 34.7 s^-1, kcat/Km(Reduced glutathione) 4.5e+04 M^-1 s^-1
  1-Chloro-2,4-dinitrobenzene + Reduced glutathione => S-(2,4-Dinitrophenyl)glutathione + HCl; rate law Michaelis-Menten; recombinant; pH 6.5, 25 °C; Km(1-Chloro-2,4-dinitrobenzene) 1e-05 ± 1e-06 M, Vmax 0.001717 ± 2.35e-05 mol s^-1 g^-1, kcat 42.7 s^-1, kcat/Km(1-Chloro-2,4-dinitrobenzene) 4.3e+06 M^-1 s^-1
  Reduced glutathione + 1-Chloro-2,4-dinitrobenzene => S-(2,4-Dinitrophenyl)glutathione + HCl; rate law Michaelis-Menten; recombinant; pH 6.5, 25 °C; kcat 42.7 s^-1, kcat/Km(Reduced glutathione) 6000 M^-1 s^-1, Vmax 0.001717 ± 2.35e-05 mol s^-1 g^-1, Km(Reduced glutathione) 0.00713 ± 0.00039 M
  Reduced glutathione + 1-Chloro-2,4-dinitrobenzene => HCl + S-(2,4-Dinitrophenyl)glutathione; rate law Michaelis-Menten; recombinant; pH 6.5, 25 °C; kcat 6.06 s^-1, Vmax 0.0002233 ± 7.167e-06 mol s^-1 g^-1, Km(1-Chloro-2,4-dinitrobenzene) 0.00244 ± 0.000137 M, kcat/Km(1-Chloro-2,4-dinitrobenzene) 2480 M^-1 s^-1
  Reduced glutathione + 1-Chloro-2,4-dinitrobenzene => HCl + S-(2,4-Dinitrophenyl)glutathione; rate law Michaelis-Menten; recombinant; pH 6.5, 25 °C; kcat/Km(Reduced glutathione) 2690 M^-1 s^-1, Km(Reduced glutathione) 0.00225 ± 0.00032 M, Vmax 0.0002233 ± 7.167e-06 mol s^-1 g^-1, kcat 6.06 s^-1
  1-Chloro-2,4-dinitrobenzene + Reduced glutathione => S-(2,4-Dinitrophenyl)glutathione + HCl; rate law Michaelis-Menten; recombinant; pH 6.5, 25 °C; Km(1-Chloro-2,4-dinitrobenzene) 1e-05 ± 2e-06 M, Vmax 0.0024 ± 6.65e-05 mol s^-1 g^-1, kcat/Km(1-Chloro-2,4-dinitrobenzene) 4.6e+06 M^-1 s^-1, kcat 60.2 s^-1
  1-Chloro-2,4-dinitrobenzene + Reduced glutathione => HCl + S-(2,4-Dinitrophenyl)glutathione; rate law Michaelis-Menten; recombinant; pH 6.5, 25 °C; kcat/Km(Reduced glutathione) 1560 M^-1 s^-1, kcat 60.2 s^-1, Vmax 0.0024 ± 6.65e-05 mol s^-1 g^-1, Km(Reduced glutathione) 0.0385 ± 0.00118 M
  Reduced glutathione + 1-Chloro-2,4-dinitrobenzene => S-(2,4-Dinitrophenyl)glutathione + HCl; rate law Michaelis-Menten; recombinant; pH 6.5, 25 °C; kcat 18.4 s^-1, kcat/Km(1-Chloro-2,4-dinitrobenzene) 3.9e+05 M^-1 s^-1, Vmax 0.00073 ± 9.833e-06 mol s^-1 g^-1, Km(1-Chloro-2,4-dinitrobenzene) 5e-05 ± 2e-06 M
  1-Chloro-2,4-dinitrobenzene + Reduced glutathione => S-(2,4-Dinitrophenyl)glutathione + HCl; rate law Michaelis-Menten; recombinant; pH 6.5, 25 °C; kcat 18.4 s^-1, kcat/Km(Reduced glutathione) 7520 M^-1 s^-1, Vmax 0.00073 ± 9.833e-06 mol s^-1 g^-1, Km(Reduced glutathione) 0.00244 ± 0.0001 M
  Reduced glutathione + 1-Chloro-2,4-dinitrobenzene => HCl + S-(2,4-Dinitrophenyl)glutathione; rate law Michaelis-Menten; recombinant; pH 6.5, 25 °C; kcat/Km(1-Chloro-2,4-dinitrobenzene) 2.1e+05 M^-1 s^-1, kcat 59.2 s^-1, Km(1-Chloro-2,4-dinitrobenzene) 0.00028 ± 4.9e-05 M, Vmax 0.002217 ± 5e-06 mol s^-1 g^-1
  Reduced glutathione + 1-Chloro-2,4-dinitrobenzene => HCl + S-(2,4-Dinitrophenyl)glutathione; rate law Michaelis-Menten; recombinant; pH 6.5, 25 °C; Vmax 0.002217 ± 5e-06 mol s^-1 g^-1, kcat/Km(Reduced glutathione) 1.54e+04 M^-1 s^-1, kcat 59.2 s^-1, Km(Reduced glutathione) 0.00384 ± 0.00017 M
  1-Chloro-2,4-dinitrobenzene + Reduced glutathione => HCl + S-(2,4-Dinitrophenyl)glutathione; rate law Michaelis-Menten; recombinant; pH 6.5, 25 °C; Km(1-Chloro-2,4-dinitrobenzene) 0.00241 ± 0.000111 M, kcat 0.02 s^-1, Vmax 8.333e-07 ± 3.333e-08 mol s^-1 g^-1, kcat/Km(1-Chloro-2,4-dinitrobenzene) 10 M^-1 s^-1
  1-Chloro-2,4-dinitrobenzene + Reduced glutathione => HCl + S-(2,4-Dinitrophenyl)glutathione; rate law Michaelis-Menten; recombinant; pH 6.5, 25 °C; Km(1-Chloro-2,4-dinitrobenzene) 0.00163 ± 0.000137 M, Vmax 8.333e-07 ± 1.667e-08 mol s^-1 g^-1, kcat/Km(1-Chloro-2,4-dinitrobenzene) 20 M^-1 s^-1, kcat 0.03 s^-1
  1-Chloro-2,4-dinitrobenzene + Reduced glutathione => HCl + S-(2,4-Dinitrophenyl)glutathione; rate law Michaelis-Menten; recombinant; pH 6.5, 25 °C; kcat/Km(1-Chloro-2,4-dinitrobenzene) 60 M^-1 s^-1, kcat 0.05 s^-1, Km(1-Chloro-2,4-dinitrobenzene) 0.00083 ± 8e-05 M, Vmax 1.667e-06 ± 6.667e-08 mol s^-1 g^-1
  Reduced glutathione + 1-Chloro-2,4-dinitrobenzene => S-(2,4-Dinitrophenyl)glutathione + HCl; rate law Michaelis-Menten; recombinant; pH 6.5, 25 °C; kcat 0.05 s^-1, Km(Reduced glutathione) 0.00011 ± 1e-05 M, kcat/Km(Reduced glutathione) 450 M^-1 s^-1, Vmax 1.667e-06 ± 6.667e-08 mol s^-1 g^-1
  Reduced glutathione + 1-Chloro-2,4-dinitrobenzene => S-(2,4-Dinitrophenyl)glutathione + HCl; rate law Michaelis-Menten; recombinant; pH 6.5, 25 °C; Vmax 1.333e-06 ± 5e-08 mol s^-1 g^-1, kcat/Km(1-Chloro-2,4-dinitrobenzene) 10 M^-1 s^-1, Km(1-Chloro-2,4-dinitrobenzene) 0.00288 ± 0.00013 M, kcat 0.04 s^-1
  Reduced glutathione + 1-Chloro-2,4-dinitrobenzene => S-(2,4-Dinitrophenyl)glutathione + HCl; rate law Michaelis-Menten; recombinant; pH 6.5, 25 °C; Km(Reduced glutathione) 0.00017 ± 4e-05 M, kcat 0.04 s^-1, kcat/Km(Reduced glutathione) 240 M^-1 s^-1, Vmax 1.333e-06 ± 5e-08 mol s^-1 g^-1
  Reduced glutathione + 1-Chloro-2,4-dinitrobenzene => HCl + S-(2,4-Dinitrophenyl)glutathione; rate law Michaelis-Menten; recombinant; pH 6.5, 25 °C; Km(1-Chloro-2,4-dinitrobenzene) 0.00161 ± 0.00021 M, kcat/Km(1-Chloro-2,4-dinitrobenzene) 240 M^-1 s^-1, Vmax 1.55e-05 ± 1e-06 mol s^-1 g^-1, kcat 0.39 s^-1
  Reduced glutathione + 1-Chloro-2,4-dinitrobenzene => HCl + S-(2,4-Dinitrophenyl)glutathione; rate law Michaelis-Menten; recombinant; pH 6.5, 25 °C; kcat/Km(Reduced glutathione) 300 M^-1 s^-1, kcat 0.39 s^-1, Km(Reduced glutathione) 0.00131 ± 0.00016 M, Vmax 1.55e-05 ± 1e-06 mol s^-1 g^-1
  1-Chloro-2,4-dinitrobenzene + Reduced glutathione => HCl + S-(2,4-Dinitrophenyl)glutathione; rate law Michaelis-Menten; recombinant; pH 6.5, 25 °C; Vmax 1.283e-05 ± 1.667e-07 mol s^-1 g^-1, Km(1-Chloro-2,4-dinitrobenzene) 0.00074 ± 8.3e-05 M, kcat 0.41 s^-1, kcat/Km(1-Chloro-2,4-dinitrobenzene) 550 M^-1 s^-1
  Reduced glutathione + 1-Chloro-2,4-dinitrobenzene => S-(2,4-Dinitrophenyl)glutathione + HCl; rate law Michaelis-Menten; recombinant; pH 6.5, 25 °C; Km(Reduced glutathione) 0.00684 ± 0.0004 M, kcat/Km(Reduced glutathione) 60 M^-1 s^-1, kcat 0.41 s^-1, Vmax 1.283e-05 ± 1.667e-07 mol s^-1 g^-1
  1-Chloro-2,4-dinitrobenzene + Reduced glutathione => HCl + S-(2,4-Dinitrophenyl)glutathione; rate law Michaelis-Menten; recombinant; pH 6.5, 25 °C; kcat/Km(1-Chloro-2,4-dinitrobenzene) 1460 M^-1 s^-1, Vmax 7.55e-05 ± 2.333e-06 mol s^-1 g^-1, Km(1-Chloro-2,4-dinitrobenzene) 0.00124 ± 0.00021 M, kcat 1.81 s^-1
  1-Chloro-2,4-dinitrobenzene + Reduced glutathione => S-(2,4-Dinitrophenyl)glutathione + HCl; rate law Michaelis-Menten; recombinant; pH 6.5, 25 °C; kcat 1.81 s^-1, Km(Reduced glutathione) 0.00052 ± 2e-05 M, kcat/Km(Reduced glutathione) 3500 M^-1 s^-1, Vmax 7.55e-05 ± 2.333e-06 mol s^-1 g^-1
Drosophila melanogaster: glutathione transferase (EC 2.5.1.18), GstO1 (Q9VSL6). Source: A preliminary characterization of the cytosolic glutathione transferase proteome from Drosophila melanogaster (PMID 22082028).
  1-Chloro-2,4-dinitrobenzene + Reduced glutathione => S-(2,4-Dinitrophenyl)glutathione + HCl
  values for wildtype DmGSTD1, pH 6.5, 25.0 °C: Km(1-Chloro-2,4-dinitrobenzene) 0.00045 M, Km(Reduced glutathione) 0.00023 M, kcat(1-Chloro-2,4-dinitrobenzene) 33.5 s^-1, kcat(Reduced glutathione) 33.5 s^-1, kcat/Km(1-Chloro-2,4-dinitrobenzene) 7.4e+04 M^-1 s^-1, kcat/Km(Reduced glutathione) 1.5e+05 M^-1 s^-1
  values for wildtype DmGSTD2, pH 6.5, 25.0 °C: Km(1-Chloro-2,4-dinitrobenzene) 0.00081 M, Km(Reduced glutathione) 0.00184 M, kcat(1-Chloro-2,4-dinitrobenzene) 0.22 s^-1, kcat(Reduced glutathione) 0.22 s^-1, kcat/Km(1-Chloro-2,4-dinitrobenzene) 270 M^-1 s^-1, kcat/Km(Reduced glutathione) 120 M^-1 s^-1
  values for mutant DmGSTD4 (E142V), pH 6.5, 25.0 °C: Km(1-Chloro-2,4-dinitrobenzene) 0.00204 M, Km(Reduced glutathione) 0.00247 M, kcat(1-Chloro-2,4-dinitrobenzene) 0.11 s^-1, kcat(Reduced glutathione) 0.11 s^-1, kcat/Km(1-Chloro-2,4-dinitrobenzene) 50 M^-1 s^-1, kcat/Km(Reduced glutathione) 40 M^-1 s^-1
  values for wildtype DmGSTD5, pH 6.5, 25.0 °C: Km(1-Chloro-2,4-dinitrobenzene) 0.00298 M, Km(Reduced glutathione) 0.00143 M, kcat(1-Chloro-2,4-dinitrobenzene) 4.08 s^-1, kcat(Reduced glutathione) 4.08 s^-1, kcat/Km(1-Chloro-2,4-dinitrobenzene) 1370 M^-1 s^-1, kcat/Km(Reduced glutathione) 2850 M^-1 s^-1
  values for wildtype DmGSTD6, pH 6.5, 25.0 °C: Km(1-Chloro-2,4-dinitrobenzene) 0.00379 M, Km(Reduced glutathione) 0.00123 M, kcat(1-Chloro-2,4-dinitrobenzene) 0.03 s^-1, kcat(Reduced glutathione) 0.03 s^-1, kcat/Km(1-Chloro-2,4-dinitrobenzene) 10 M^-1 s^-1, kcat/Km(Reduced glutathione) 20 M^-1 s^-1
  values for mutant DmGSTD7 Stop172W, pH 6.5, 25.0 °C: Km(1-Chloro-2,4-dinitrobenzene) 0.00116 M, Km(Reduced glutathione) 0.00168 M, kcat(1-Chloro-2,4-dinitrobenzene) 4.13 s^-1, kcat(Reduced glutathione) 4.13 s^-1, kcat/Km(1-Chloro-2,4-dinitrobenzene) 3560 M^-1 s^-1, kcat/Km(Reduced glutathione) 2460 M^-1 s^-1
  values for wildtype DmGSTD8, pH 6.5, 25.0 °C: Km(1-Chloro-2,4-dinitrobenzene) 0.00064 M, Km(Reduced glutathione) 0.0011 M, kcat(1-Chloro-2,4-dinitrobenzene) 4.49 s^-1, kcat(Reduced glutathione) 4.49 s^-1, kcat/Km(1-Chloro-2,4-dinitrobenzene) 7000 M^-1 s^-1, kcat/Km(Reduced glutathione) 4080 M^-1 s^-1
  values for wildtype DmGSTD9, pH 6.5, 25.0 °C: Km(1-Chloro-2,4-dinitrobenzene) 0.00036 M, Km(Reduced glutathione) 0.0003 M, kcat(1-Chloro-2,4-dinitrobenzene) 3.63 s^-1, kcat(Reduced glutathione) 3.63 s^-1, kcat/Km(1-Chloro-2,4-dinitrobenzene) 1e+04 M^-1 s^-1, kcat/Km(Reduced glutathione) 1.2e+04 M^-1 s^-1
  values for wildtype DmGSTD10, pH 6.5, 25.0 °C: Km(1-Chloro-2,4-dinitrobenzene) 0.00278 M, Km(Reduced glutathione) 0.00544 M, kcat(1-Chloro-2,4-dinitrobenzene) 6.5 s^-1, kcat(Reduced glutathione) 6.5 s^-1, kcat/Km(1-Chloro-2,4-dinitrobenzene) 2340 M^-1 s^-1, kcat/Km(Reduced glutathione) 1200 M^-1 s^-1
  values for wildtype DmGSTD11a, pH 6.5, 25.0 °C: Km(1-Chloro-2,4-dinitrobenzene) 0.00128 M, Km(Reduced glutathione) 0.00099 M, kcat(1-Chloro-2,4-dinitrobenzene) 360 s^-1, kcat(Reduced glutathione) 360 s^-1, kcat/Km(1-Chloro-2,4-dinitrobenzene) 2.81e+05 M^-1 s^-1, kcat/Km(Reduced glutathione) 3.6e+05 M^-1 s^-1
  values for wildtype DmGSTD11b, pH 6.5, 25.0 °C: Km(1-Chloro-2,4-dinitrobenzene) 0.00252 M, Km(Reduced glutathione) 0.00099 M, kcat(1-Chloro-2,4-dinitrobenzene) 111 s^-1, kcat(Reduced glutathione) 111 s^-1, kcat/Km(1-Chloro-2,4-dinitrobenzene) 4.41e+04 M^-1 s^-1, kcat/Km(Reduced glutathione) 1.1e+05 M^-1 s^-1
  values for mutant DmGSTE1 (K25N/S117C/T145A), pH 6.5, 25.0 °C: Km(1-Chloro-2,4-dinitrobenzene) 0.00015 M, Km(Reduced glutathione) 0.00143 M, kcat(1-Chloro-2,4-dinitrobenzene) 35.1 s^-1, kcat(Reduced glutathione) 35.1 s^-1, kcat/Km(1-Chloro-2,4-dinitrobenzene) 2.3e+05 M^-1 s^-1, kcat/Km(Reduced glutathione) 2.46e+04 M^-1 s^-1
  values for mutant DmGSTE2 (N82K), pH 6.5, 25.0 °C: Km(1-Chloro-2,4-dinitrobenzene) 0.00046 M, Km(Reduced glutathione) 0.0135 M, kcat(1-Chloro-2,4-dinitrobenzene) 65.2 s^-1, kcat(Reduced glutathione) 65.2 s^-1, kcat/Km(1-Chloro-2,4-dinitrobenzene) 1.4e+05 M^-1 s^-1, kcat/Km(Reduced glutathione) 4830 M^-1 s^-1
  values for wildtype DmGSTE3, pH 6.5, 25.0 °C: Km(1-Chloro-2,4-dinitrobenzene) 0.00151 M, Km(Reduced glutathione) 0.00046 M, kcat(1-Chloro-2,4-dinitrobenzene) 26.6 s^-1, kcat(Reduced glutathione) 26.6 s^-1, kcat/Km(1-Chloro-2,4-dinitrobenzene) 1.76e+04 M^-1 s^-1, kcat/Km(Reduced glutathione) 5.7e+04 M^-1 s^-1
  values for wildtype DmGSTE4, pH 6.5, 25.0 °C: Km(1-Chloro-2,4-dinitrobenzene) 0.00029 M, Km(Reduced glutathione) 0.0407 M, kcat(1-Chloro-2,4-dinitrobenzene) 83.7 s^-1, kcat(Reduced glutathione) 83.7 s^-1, kcat/Km(1-Chloro-2,4-dinitrobenzene) 2.8e+05 M^-1 s^-1, kcat/Km(Reduced glutathione) 2060 M^-1 s^-1
  values for mutant DmGSTE5 (K181E), pH 6.5, 25.0 °C: Km(1-Chloro-2,4-dinitrobenzene) 0.00015 M, Km(Reduced glutathione) 0.00581 M, kcat(1-Chloro-2,4-dinitrobenzene) 88.5 s^-1, kcat(Reduced glutathione) 88.5 s^-1, kcat/Km(1-Chloro-2,4-dinitrobenzene) 6e+05 M^-1 s^-1, kcat/Km(Reduced glutathione) 1.52e+04 M^-1 s^-1
  values for wildtype DmGSTE6, pH 6.5, 25.0 °C: Km(1-Chloro-2,4-dinitrobenzene) 0.00013 M, Km(Reduced glutathione) 0.00171 M, kcat(1-Chloro-2,4-dinitrobenzene) 86.8 s^-1, kcat(Reduced glutathione) 86.8 s^-1, kcat/Km(1-Chloro-2,4-dinitrobenzene) 6.6e+05 M^-1 s^-1, kcat/Km(Reduced glutathione) 5.08e+04 M^-1 s^-1
  values for wildtype DmGSTE7 (M126T), pH 6.5, 25.0 °C: Km(1-Chloro-2,4-dinitrobenzene) 0.0002 M, Km(Reduced glutathione) 0.00078 M, kcat(1-Chloro-2,4-dinitrobenzene) 34.7 s^-1, kcat(Reduced glutathione) 34.7 s^-1, kcat/Km(1-Chloro-2,4-dinitrobenzene) 1.7e+05 M^-1 s^-1, kcat/Km(Reduced glutathione) 4.5e+04 M^-1 s^-1
  values for wildtype DmGSTE9, pH 6.5, 25.0 °C: Km(1-Chloro-2,4-dinitrobenzene) 1e-05 M, Km(Reduced glutathione) 0.00713 M, kcat(1-Chloro-2,4-dinitrobenzene) 42.7 s^-1, kcat(Reduced glutathione) 42.7 s^-1, kcat/Km(1-Chloro-2,4-dinitrobenzene) 4.3e+06 M^-1 s^-1, kcat/Km(Reduced glutathione) 6000 M^-1 s^-1
  values for wildtype DmGSTE10, pH 6.5, 25.0 °C: Km(1-Chloro-2,4-dinitrobenzene) 0.00244 M, Km(Reduced glutathione) 0.00225 M, kcat(1-Chloro-2,4-dinitrobenzene) 6.06 s^-1, kcat(Reduced glutathione) 6.06 s^-1, kcat/Km(1-Chloro-2,4-dinitrobenzene) 2480 M^-1 s^-1, kcat/Km(Reduced glutathione) 2690 M^-1 s^-1
  values for wildtype DmGSTE11, pH 6.5, 25.0 °C: Km(1-Chloro-2,4-dinitrobenzene) 1e-05 M, Km(Reduced glutathione) 0.0385 M, kcat(1-Chloro-2,4-dinitrobenzene) 60.2 s^-1, kcat(Reduced glutathione) 60.2 s^-1, kcat/Km(1-Chloro-2,4-dinitrobenzene) 4.6e+06 M^-1 s^-1, kcat/Km(Reduced glutathione) 1560 M^-1 s^-1
  values for wildtype DmGSTE12, pH 6.5, 25.0 °C: Km(1-Chloro-2,4-dinitrobenzene) 5e-05 M, Km(Reduced glutathione) 0.00244 M, kcat(1-Chloro-2,4-dinitrobenzene) 18.4 s^-1, kcat(Reduced glutathione) 18.4 s^-1, kcat/Km(1-Chloro-2,4-dinitrobenzene) 3.9e+05 M^-1 s^-1, kcat/Km(Reduced glutathione) 7520 M^-1 s^-1
  values for mutant DmGSTE13 (R208W), pH 6.5, 25.0 °C: Km(1-Chloro-2,4-dinitrobenzene) 0.00079 M, Km(Reduced glutathione) 0.00105 M, kcat(1-Chloro-2,4-dinitrobenzene) 204 s^-1, kcat(Reduced glutathione) 204 s^-1, kcat/Km(1-Chloro-2,4-dinitrobenzene) 2.6e+05 M^-1 s^-1, kcat/Km(Reduced glutathione) 1.94e+05 M^-1 s^-1
  values for wildtype DmGSTE14, pH 6.5, 25.0 °C: Km(1-Chloro-2,4-dinitrobenzene) 0.00028 M, Km(Reduced glutathione) 0.00384 M, kcat(1-Chloro-2,4-dinitrobenzene) 59.2 s^-1, kcat(Reduced glutathione) 59.2 s^-1, kcat/Km(1-Chloro-2,4-dinitrobenzene) 2.1e+05 M^-1 s^-1, kcat/Km(Reduced glutathione) 1.54e+04 M^-1 s^-1
  values for mutant DmGSTO1 (C160G), pH 6.5, 25.0 °C: Km(1-Chloro-2,4-dinitrobenzene) 0.00151 M, kcat(1-Chloro-2,4-dinitrobenzene) 0.01 s^-1, kcat/Km(1-Chloro-2,4-dinitrobenzene) 10 M^-1 s^-1
  values for wildtype DmGSTO2a, pH 6.5, 25.0 °C: Km(1-Chloro-2,4-dinitrobenzene) 0.00241 M, kcat(1-Chloro-2,4-dinitrobenzene) 0.02 s^-1, kcat/Km(1-Chloro-2,4-dinitrobenzene) 10 M^-1 s^-1
  values for wildtype DmGSTO2b, pH 6.5, 25.0 °C: Km(1-Chloro-2,4-dinitrobenzene) 0.00163 M, kcat(1-Chloro-2,4-dinitrobenzene) 0.03 s^-1, kcat/Km(1-Chloro-2,4-dinitrobenzene) 20 M^-1 s^-1
  values for wildtype DmGSTO3, pH 6.5, 25.0 °C: Km(1-Chloro-2,4-dinitrobenzene) 0.00083 M, Km(Reduced glutathione) 0.00011 M, kcat(1-Chloro-2,4-dinitrobenzene) 0.05 s^-1, kcat(Reduced glutathione) 0.05 s^-1, kcat/Km(1-Chloro-2,4-dinitrobenzene) 60 M^-1 s^-1, kcat/Km(Reduced glutathione) 450 M^-1 s^-1
  values for wildtype DmGSTO4, pH 6.5, 25.0 °C: Km(1-Chloro-2,4-dinitrobenzene) 0.00288 M, Km(Reduced glutathione) 0.00017 M, kcat(1-Chloro-2,4-dinitrobenzene) 0.04 s^-1, kcat(Reduced glutathione) 0.04 s^-1, kcat/Km(1-Chloro-2,4-dinitrobenzene) 10 M^-1 s^-1, kcat/Km(Reduced glutathione) 240 M^-1 s^-1
  values for mutant DmGSTT1 (S135A), pH 6.5, 25.0 °C: Km(1-Chloro-2,4-dinitrobenzene) 0.00202 M, Km(Reduced glutathione) 0.00182 M, kcat(1-Chloro-2,4-dinitrobenzene) 12.4 s^-1, kcat(Reduced glutathione) 12.4 s^-1, kcat/Km(1-Chloro-2,4-dinitrobenzene) 6140 M^-1 s^-1, kcat/Km(Reduced glutathione) 6810 M^-1 s^-1
  values for mutant DmGSTT2 (G61D/N93D/V194M), pH 6.5, 25.0 °C: Km(1-Chloro-2,4-dinitrobenzene) 0.00105 M, Km(Reduced glutathione) 0.0107 M, kcat(1-Chloro-2,4-dinitrobenzene) 47.6 s^-1, kcat(Reduced glutathione) 47.6 s^-1, kcat/Km(1-Chloro-2,4-dinitrobenzene) 4.54e+04 M^-1 s^-1, kcat/Km(Reduced glutathione) 4450 M^-1 s^-1
  values for wildtype DmGSTT3a, pH 6.5, 25.0 °C: Km(1-Chloro-2,4-dinitrobenzene) 0.00161 M, Km(Reduced glutathione) 0.00131 M, kcat(1-Chloro-2,4-dinitrobenzene) 0.39 s^-1, kcat(Reduced glutathione) 0.39 s^-1, kcat/Km(1-Chloro-2,4-dinitrobenzene) 240 M^-1 s^-1, kcat/Km(Reduced glutathione) 300 M^-1 s^-1
  values for wildtype DmGSTT3b, pH 6.5, 25.0 °C: Km(1-Chloro-2,4-dinitrobenzene) 0.00074 M, Km(Reduced glutathione) 0.00684 M, kcat(1-Chloro-2,4-dinitrobenzene) 0.41 s^-1, kcat(Reduced glutathione) 0.41 s^-1, kcat/Km(1-Chloro-2,4-dinitrobenzene) 550 M^-1 s^-1, kcat/Km(Reduced glutathione) 60 M^-1 s^-1
  values for wildtype DmGSTS1, pH 6.5, 25.0 °C: Km(1-Chloro-2,4-dinitrobenzene) 0.00124 M, Km(Reduced glutathione) 0.00052 M, kcat(1-Chloro-2,4-dinitrobenzene) 1.81 s^-1, kcat(Reduced glutathione) 1.81 s^-1, kcat/Km(1-Chloro-2,4-dinitrobenzene) 1460 M^-1 s^-1, kcat/Km(Reduced glutathione) 3500 M^-1 s^-1

Reaction: Reduced glutathione + 1-Chloro-2,4-dinitrobenzene <-> HCl + S-(2,4-Dinitrophenyl)glutathione (SABIO-RK)